# USA300HOU_0654 regulon

Organism: Staphylococcus aureus subsp. aureus USA300_TCH1516
Source: Abasy Atlas

Targets (7):
- Sauraur_010100000409, hypothetical protein
- USA300HOU_0651, ABC transporter ATP-binding protein
- USA300HOU_0652, ABC transporter ATP-binding protein
- USA300HOU_0653, ABC transporter ATP-binding protein
- Sauraur_010100007343, ABC superfamily ATP binding cassette transporter, ABC protein
- Sauraur_010100007333, ABC superfamily ATP binding cassette transporter, binding protein
- Sauraur_010100007338, ABC superfamily ATP binding cassette transporter, membrane protein
